References for The Holin of Pseudomonas phage HZ2201 (HolinPP) Family (TC 1.E.67)
============================================================

Fei, B., D. Li, X. Liu, X. You, M. Guo, Y. Ren, Y. Liu, C. Wang, R. Zhu, and Y. Li. (2023). Characterization and genomic analysis of a broad-spectrum lytic phage HZ2201 and its antibiofilm efficacy against Pseudomonas aeruginosa. Virus Res 335: 199184.